MNXR199300: reaction in the MetaNetX namespace

Reaction: catharanthine (MNXM738262) = dihydroprecondylocarpine acetate (MNXM746843)
Not balanced or not checked.
Compounds:
- catharanthine (MNXM738262; chebi:142675), C21H25N2O2, charge 1, SMILES CCC1=C[C@@H]2C[NH+]3CCC4=C(NC5=CC=CC=C54)[C@@](C(=O)OC)(C2)[C@@H]13
- dihydroprecondylocarpine acetate (MNXM746843; chebi:142770), C23H29N2O4, charge 1, SMILES CCC1C=[N+]2CCC3=C(NC4=C3C=CC=C4)[C@@](COC(C)=O)(C(=O)OC)[C@H]1CC2

The same reaction in each source database:
- KEGG R13347: Dihydroprecondylocarpine acetate <=> Catharanthine
